UPF0307 protein YjgA (yjgA, b4234, UniProt P0A8X0)

Organism: Escherichia coli K-12 MG1655
General function: cytoplasm

Gene Ontology
Function: cytoplasm